Caption: The regulatory diagram of resin yield in masson pine. The red arrow indicates that the content/activity of the substance is increased or the metabolic pathway is enhanced. HSPs contain both up- and down-regulated proteins.
Paper: Physiological, Proteomic, and Resin Yield-Related Genes Expression Analysis Provides Insights into the Mechanisms Regulating Resin Yield in Masson Pine. Zhengchun Li, et al. Int J Mol Sci. 2023 Sep;24(18):13813. PMC10531451, F11
Pathway figure: Physiological, Proteomic, and Resin Yield-Related Genes Expression Analysis Provides Insights into the Mechanisms Regulating Resin Yield in Masson Pine
